# Trim32 (tripartite motif-containing 32)

Organism: Mus musculus
Source: TRRUST v2
Content: regulatory links found by sentence-based text mining and checked by hand

Activated targets (1):
- Ccl20 (C-C motif chemokine ligand 20): PMID 20054338
